One subsystem of Curated model of A. baumannii ATCC 19606 (BioModels MODEL2406250008), a genome-scale metabolic model of Acinetobacter baumannii ATCC 19606 = CIP 70.34 = JCM 6841: 1 reaction and 1 gene.

1. chorismate hydroxymutase, EC 5.4.4.2
   Chorismate <=> Isochorismate  (cytoplasm)
   Genes: PROKKA_02179

Subsystem: Ubiquinone and other terpenoid-quinone biosynthesis; rn01053 Biosynthesis of siderophore group nonribosomal peptides; rn01100 Metabolic pathways; rn01110 Biosynthesis of secondary metabolites